TRIM25 inhibition of SQSTM1 (Human).
Organism: Homo sapiens
Type: Gene Ontology causal activity model
Gene products: MAP1LC3A, SQSTM1, TRIM25

Activities:
1. ubiquitin protein ligase activity, enabled by TRIM25 [direct assay: PMID 16352599]
   input: SQSTM1 [PMID 40542578]
   occurs in: cytoplasm [PMID 17392790]
   part of: negative regulation of autophagy [PMID 40542578]
   directly negatively regulates (-) step 2 (SQSTM1 protein-macromolecule adaptor activity) [direct assay: PMID 16352599]
2. protein-macromolecule adaptor activity, enabled by SQSTM1 [direct assay: PMID 37802024]
   input: MAP1LC3A [PMID 17580304]
   occurs in: autophagosome [PMID 37802024]
   part of: autophagy [PMID 20452972]
   directly positively regulates (+) step 3 (MAP1LC3A phospholipid binding) [direct assay: PMID 37802024]
3. phospholipid binding, enabled by MAP1LC3A [direct assay: PMID 15187094]
   occurs in: autophagosome [PMID 12740394]
   part of: autophagosome assembly [PMID 24290141]